Kinase: Syk (spleen tyrosine kinase)
Species: Mus musculus
Database: PhosphoSitePlus kinase-substrate dataset
Notation: residue and position, then seven residues on each side, with modifiable residues in lower case

Substrates (16):
- Pycard (PYD and CARD domain containing): Y144 SVLTEGQyQAVRAET in CARD (in vivo and in vitro, human kinase); Y144 SVLTEGQyQAVRAET in CARD (in vivo)
- Tlr2 (toll-like receptor 2): Y647 CYDAFVSySEQDSHW in TIR (in vivo, human kinase)
- Nrip1 (nuclear receptor interacting protein 1): Y418 TPTTIDEySDNNPSF in NRIP1_repr_2 (in vivo and in vitro, human kinase); Y364 SsPKNTSyKNSLERN (in vivo and in vitro, human kinase); Y436 sSGDESSySNCVPID in NRIP1_repr_2 (in vivo and in vitro, human kinase)
- Swap70 (SWA-70 protein): Y517 RKQALEQyEGVKKKL (in vivo and in vitro)
- Prkcb (protein kinase C, beta): Y662 NEFAGFsyTNPEFVI in Pkinase_C (in vivo and in vitro)
- Map4k1 (mitogen-activated protein kinase kinase kinase kinase 1): Y379 LsDsDDDyDDVDIPA (in vivo)
- Syk (spleen tyrosine kinase): Y317 STVSFNPyEPtGGPW (in vitro, human kinase); Y342 LPMDTEVyESPyADP (in vitro, human kinase); Y346 TEVyESPyADPEEIR (in vitro, human kinase); Y317 STVSFNPyEPtGGPW (in vitro); Y342 LPMDTEVyESPyADP (in vitro); Y130 KENLIREyVKQTWNL (in vivo and in vitro); Y519 ALRADENyyKAQTHG in PK_Tyr_Ser-Thr (in vitro); Y520 LRADENyyKAQTHGK in PK_Tyr_Ser-Thr (in vitro); Y346 TEVyESPyADPEEIR (in vitro)
- Pkm (pyruvate kinase, muscle): Y105 FAsDPILyRPVAVAL in PK (in vivo, human kinase)
- Sh3bp2 (SH3-domain binding protein 2): Y183 HEDEDDSyLEPDSPG (in vivo); Y174 YPMDNEDyEHEDEDD (in vivo); Y446 EEDsDEDyEKVPLPN (in vivo)
- Ceacam20 (CEA cell adhesion molecule 20): Y559 GRNEESNyEKLLNSN (in vivo); Y570 LNSNHSLyCKITPSA (in vivo)
- Stat3 (signal transducer and activator of transcription 3): Y705 DPGsAAPyLktkFIC (in vivo, human kinase)
- Prkaca (protein kinase, cAMP dependent, catalytic, alpha): Y331 DTSNFDDyEEEEIRV (in vivo and in vitro, human kinase)
- Prkca (protein kinase C, alpha): Y658 sDFEGFsyVNPQFVH in Pkinase_C (in vivo and in vitro)
- Cd79a (CD79A antigen (immunoglobulin-associated alpha)): S197 CsMyEDIsRGLQGty in ITAM (in vivo and in vitro, human kinase)
- Dbnl (drebrin-like): Y340 QTEEEPTyEVPPEQD (in vitro, human kinase); Y350 PPEQDTLyEEPPLVQ (in vitro, human kinase)
- Ikzf1 (IKAROS family zinc finger 1): S357 PsDGPPRsNHsAQDA (in vitro); S360 GPPRsNHsAQDAVDN (in vitro)
